GALNT2 (UDP-N-acetyl-alpha-D-galactosamine:polypeptide N-acetylgalactosaminyltransferase 2 (GalNAc-T2))
Signalling relations curated in SPIKE. Organism: Homo sapiens.

Upstream: MYC activates (+) GALNT2 by transcription regulation. MYC putative target genes [Zeller 2006, PMID 17093053]